A logical model

- MAP3K7/TAB_complex: level 1 if sa350 = 1 or csa41 = 1; otherwise 0
   inputs: TRAF6 (activates), TNF/TNFR1_complex (activates)
- RYR2/TRDN/ASPH/HRC/CASQ2_complex: level 1 if sa1380 = 1 and csa136 = 1 and sa1388 = 1; otherwise 0
   inputs: CASQ2 (activates), RYR2/TRDN/ASPH_complex (activates), HRC (activates)
- PLCG1/IP3R_complex: level 1 if sa1015 = 1; otherwise 0
   inputs: PLCG1_phosphorylated (activates)
- Markers_of_fibroblast_activation_phenotype: level 1 if sa2 = 1 or sa3 = 1 or sa7 = 1 or sa105 = 1 or sa111 = 1 or sa110 = 1 or sa112 = 1 or sa469 = 1 or sa893 = 1; otherwise 0
   inputs: ACTA1 (activates), TNC (activates), FAP (activates), CNN1 (activates), MYL12A (activates), EDN1 (activates), TAGLN2 (activates), CAV3 (activates), MIR221_antisense_rna (activates)
- ACTA1: level 1 if (sa10 = 1 or sa3 = 1 or sa437 = 1 or csa69 = 1) and sa103 = 1; otherwise 0
   inputs: ACTA1_rna (activates), TGFB3_extracellular (activates), TNC (activates), AKT1S1_phosphorylated (activates), ITGA11/ITGB1_complex_Cytosol_active (activates)
- TNC: level 1 if sa488 = 1; otherwise 0
   inputs: TNC_rna (activates)
- FAP: level 1 if sa124 = 1; otherwise 0
   inputs: FAP_rna (activates)
- TGFB3_extracellular: level 1 if (csa65 = 1 or csa66 = 1 or csa77 = 1) and csa78 = 1; otherwise 0
   inputs: Large_Latent_Complex_complex_extracellular (activates), ITGAV/ITGB3_complex_Cytosol_active (activates), ITGAV/ITGB5_complex_Cytosol_active (activates), ITGAV/ITGB6_complex_Cytosol_active (activates)
- Growth_factors_production_phenotype: level 1 if sa24 = 1 or sa152 = 1 or sa746 = 1 or sa744 = 1 or sa1216 = 1 or sa1221 = 1 or sa1223 = 1 or csa108 = 1 or sa1222 = 1; otherwise 0
   inputs: EGF_Cytosol (activates), CTGF_Cytosol (activates), FGF7 (activates), PDGF_Cytosol (activates), FGF2_Secreted compartment (activates), IGF2_Secreted compartment (activates), HGF_Secreted compartment (activates), Large_Latent_Complex_complex_Secreted compartment (activates), IGF1_Secreted compartment (activates)
- Tumor_growth_phenotype: level 1 if sa7 = 1 or sa186 = 1 or sa94 = 1 or sa1130 = 1 or sa1157 = 1 or sa1158 = 1 or sa1166 = 1 or sa19 = 1 or sa1271 = 1 or sa85 = 1 or sa35 = 1 or sa913 = 1 or sa771 = 1 or sa1218 = 1; otherwise 0
   inputs: FAP (activates), SPP1 (activates), HIF1A (activates), M_gln_L_simple_molecule_Secreted compartment (activates), CDC42EP3 (activates), SEPTINE4 (activates), CXCL12_Secreted compartment (activates), Growth_factors_production_phenotype (activates), M_bhb_m_simple_molecule (activates), M_lac_L_simple_molecule_Secreted compartment (activates), Reactive_stroma_phenotype (activates), MIR211_antisense_rna (activates), ETS2_phosphorylated (activates), AREG_Secreted compartment (activates)
- EGF_Cytosol: level 1 if sa1032 = 1; otherwise 0
   inputs: EGF_rna (activates)
- Immune_system_modulation_phenotype: level 1 if sa131 = 1 or sa71 = 1 or sa28 = 1; otherwise 0
   inputs: PGE2_simple_molecule_Secreted compartment (activates), S100A4 (activates), Cytokine_production_phenotype (activates)
- Cytokine_production_phenotype: level 1 if sa151 = 1 or sa154 = 1 or sa155 = 1 or sa176 = 1 or sa175 = 1 or sa181 = 1 or sa1166 = 1 or sa985 = 1 or sa989 = 1 or sa1278 = 1 or sa1276 = 1; otherwise 0
   inputs: PPBP (activates), CXCL8 (activates), CCL11 (activates), CCL47 (activates), CXCL1 (activates), CXCL2 (activates), CXCL12_Secreted compartment (activates), CCL8 (activates), TSLP (activates), IL11 (activates), IL1B_Secreted compartment (activates)
- ECM_regulation_phenotype: level 1 if sa2 = 1 or sa33 = 1 or sa34 = 1 or sa10 = 1 or sa67 = 1 or sa7 = 1 or sa43 = 1 or sa1224 = 1 or sa1225 = 1; otherwise 0
   inputs: ACTA1 (activates), FN_Cytosol (activates), MMPs (activates), TGFB3_extracellular (activates), Collagens_Cytosol (activates), FAP (activates), LOX (activates), Collagens_Secreted compartment (activates), FN_Secreted compartment (activates)
- FN_Cytosol: level 1 if sa108 = 1; otherwise 0
   inputs: FN_rna (activates)
- MMPs: level 1 if sa774 = 1 or sa562 = 1 or sa627 = 1 or sa563 = 1; otherwise 0
   inputs: MMP9 (activates), MMP2 (activates), MMP13 (activates), MMP14 (activates)
- Reactive_stroma_phenotype: level 1 if sa729 = 1 or sa32 = 1; otherwise 0
   inputs: VEGFA_Cytosol (activates), ECM_regulation_phenotype (activates)
- Tumor_invasion_phenotype: level 1 if sa903 = 1 or sa468 = 1 or sa1034 = 1 or sa1038 = 1 or sa85 = 1 or sa1278 = 1 or sa35 = 1 or sa1213 = 1 or sa1211 = 1; otherwise 0
   inputs: SATB2 (activates), WNT7 (activates), STC1 (activates), POSTN_Cytosol (activates), M_lac_L_simple_molecule_Secreted compartment (activates), IL11 (activates), Reactive_stroma_phenotype (activates), SERPINE1 (activates), IL6_Secreted compartment (activates)
- LOX: level 1 if sa669 = 1; otherwise 0
   inputs: LOX_rna (activates)
- GLI1: level 1 if sa922 = 1; otherwise 0
   inputs: GLI1_rna (activates)
- SERPINE1_rna: level 1 if csa1 = 1 and sa10 = 1; otherwise 0
   inputs: YAP1/WWTR1_complex (activates), TGFB3_extracellular (activates)
- Fibrosis_phenotype: level 1 if sa3 = 1 or sa67 = 1 or sa1224 = 1; otherwise 0
   inputs: TNC (activates), Collagens_Cytosol (activates), Collagens_Secreted compartment (activates)
- Plasmin: level 1 if sa59 = 1; otherwise 0
   inputs: PLG (activates)
- Matrix_degradation_phenotype: level 1 if sa60 = 1 or sa34 = 1; otherwise 0
   inputs: Plasmin (activates), MMPs (activates)
- Angiogenesis_phenotype: level 1 if sa63 = 1 or sa186 = 1 or sa744 = 1 or sa744 = 1 or sa1157 = 1 or sa1158 = 1 or sa784 = 1 or sa1137 = 1 or sa1211 = 1 or sa1216 = 1 or sa1166 = 1 or sa1278 = 1 or sa1359 = 1; otherwise 0
   inputs: IL6_Cytosol (activates), SPP1 (activates), PDGF_Cytosol (activates), CDC42EP3 (activates), SEPTINE4 (activates), EMILIN1 (activates), VEGFA_Secreted compartment (activates), IL6_Secreted compartment (activates), FGF2_Secreted compartment (activates), CXCL12_Secreted compartment (activates), IL11 (activates), IL15 (activates)
- IL6_Cytosol: level 1 if sa162 = 1 and sa93 = 1; otherwise 0
   inputs: IL6_rna (activates), ROS_production_phenotype (activates)
- Collagens_Cytosol: level 1 if sa171 = 1 and sa3 = 1; otherwise 0
   inputs: Collagens_rna (activates), TNC (activates)
- Fibroblast_markers_phenotype: level 1 if sa71 = 1 or sa2 = 1 or sa7 = 1 or csa2 = 1; otherwise 0
   inputs: S100A4 (activates), ACTA1 (activates), FAP (activates), ITGA1/ITGB1_complex_Cytosol (activates)
- S100A4: level 1 if sa476 = 1; otherwise 0
   inputs: S100A4_rna (activates)
- Formation_of_basement_membrane_phenotype: level 1 if sa1224 = 1; otherwise 0
   inputs: Collagens_Secreted compartment (activates)
- SLC16A4: level 1 if (sa93 = 1 or sa94 = 1) and sa90 = 1; otherwise 0
   inputs: SLC16A4_rna (activates), ROS_production_phenotype (activates), HIF1A (activates)
- M_lac_L_simple_molecule_Secreted compartment: level 1 if (sa82 = 1 or sa93 = 1 or sa1287 = 1) and sa87 = 1; otherwise 0
   inputs: M_lac_L_simple_molecule_Cytosol (activates), SLC16A4 (activates), ROS_production_phenotype (activates), SLC16A1 (activates)
- M_lac_L_simple_molecule_Cytosol: level 1 if sa1184 = 1 and sa422 = 1; otherwise 0
   inputs: M_pyr_c_simple_molecule (activates), LDH_L (activates)
- SLC16A4_rna: level 1 if sa94 = 1; otherwise 0
   inputs: HIF1A (activates)
- SIRT3: level 1 if sa1399 = 1; otherwise 0
   inputs: SIRT3_rna (activates)
- ROS_production_phenotype: level 1 if (csa115 = 1 or sa1081 = 1) and sa469 = 0 and sa1095 = 0 and sa1047 = 0; otherwise 0
   inputs: CAV3 (inhibits), TFAM (inhibits), SQSTM1 (inhibits), NADPH oxidase_4_complex (activates), SOD2 (activates)
- HIF1A: level 1 if sa95 = 1 and sa1419 = 0; otherwise 0
   inputs: HIF1A_rna (activates), PHD (inhibits)
- HIF1A_rna: level 1 if sa938 = 1 and sa1000 = 0; otherwise 0
   inputs: Hypoxia_phenotype (activates), JUND (inhibits)
- SLC2A1: level 1 if sa1101 = 1; otherwise 0
   inputs: SLC2A1_rna (activates)
- glucose_simple_molecule: level 1 if sa99 = 1 and sa98 = 1; otherwise 0
   inputs: glucose_ext_simple_molecule (activates), SLC2A1 (activates)
- ACTA1_rna: level 1 if sa102 = 1 or csa12 = 1 or sa751 = 1 or sa47 = 1 or sa930 = 1 or sa93 = 1; otherwise 0
   inputs: LPA_simple_molecule (activates), SMAD3/SMAD4_complex (activates), HGF_extracellular (activates), GLI1 (activates), GLI2 (activates), ROS_production_phenotype (activates)
- CNN1: level 1 if sa106 = 1; otherwise 0
   inputs: CNN1_rna (activates)
- CNN1_rna: level 1 if sa102 = 1; otherwise 0
   inputs: LPA_simple_molecule (activates)
- FN_rna: level 1 if sa102 = 1 or sa167 = 1 or sa586 = 1 or sa47 = 1 or sa930 = 1; otherwise 0
   inputs: LPA_simple_molecule (activates), LGALS1 (activates), SP1 (activates), GLI1 (activates), GLI2 (activates)
- EDN1: level 1 if sa118 = 1; otherwise 0
   inputs: EDN1_rna (activates)
- MYL12A: level 1 if sa116 = 1; otherwise 0
   inputs: MYL12A_rna (activates)
- TAGLN2: level 1 if sa120 = 1; otherwise 0
   inputs: TAGLN2_rna (activates)
- ACTG2: level 1 if sa115 = 1; otherwise 0
   inputs: ACTG2_rna (activates)
- ACTG2_rna: level 1 if sa102 = 0; otherwise 0
   inputs: LPA_simple_molecule (inhibits)
- MYL12A_rna: level 1 if sa102 = 1; otherwise 0
   inputs: LPA_simple_molecule (activates)
- EDN1_rna: level 1 if sa102 = 1; otherwise 0
   inputs: LPA_simple_molecule (activates)
- TAGLN2_rna: level 1 if sa102 = 1; otherwise 0
   inputs: LPA_simple_molecule (activates)
- FAP_rna: level 1 if sa167 = 1 or csa12 = 1 or sa751 = 1 or sa694 = 1; otherwise 0
   inputs: LGALS1 (activates), SMAD3/SMAD4_complex (activates), HGF_extracellular (activates), OSM (activates)
- PTGS2: level 1 if sa163 = 1; otherwise 0
   inputs: PTGS2_rna (activates)
- PGE2_simple_molecule_Secreted compartment: level 1 if sa1264 = 1 and sa128 = 1; otherwise 0
   inputs: phospholipid_simple_molecule (activates), PTGS2 (activates)
- PPBP: level 1 if sa504 = 1; otherwise 0
   inputs: PPBP_rna (activates)
- CTGF_Cytosol: level 1 if sa804 = 1; otherwise 0
   inputs: CTGF_rna (activates)
- CXCL8: level 1 if sa160 = 1; otherwise 0
   inputs: CXCL8_rna (activates)
- CCL11: level 1 if sa158 = 1; otherwise 0
   inputs: CCL11_rna (activates)
- CCL11_rna: level 1 if sa534 = 1; otherwise 0
   inputs: IL1A (activates)
- CXCL8_rna: level 1 if sa534 = 1 or sa302 = 1; otherwise 0
   inputs: IL1A (activates), NFkB_Cytosol_active (activates)
- IL6_rna: level 1 if sa534 = 1 or sa302 = 1 or sa10 = 1 or csa40 = 1 or sa694 = 1; otherwise 0
   inputs: IL1A (activates), NFkB_Cytosol_active (activates), TGFB3_extracellular (activates), PGE2/PTGER2_complex (activates), OSM (activates)
- PTGS2_rna: level 1 if sa534 = 1 or sa302 = 1; otherwise 0
   inputs: IL1A (activates), NFkB_Cytosol_active (activates)
- CCL2_rna: level 1 if sa167 = 1 or sa464 = 1 or sa302 = 1; otherwise 0
   inputs: LGALS1 (activates), STAT3_phosphorylated (activates), NFkB_Cytosol_active (activates)
- Collagens_rna: level 1 if (sa167 = 1 or sa586 = 1 or sa529 = 1 or sa930 = 1 or sa47 = 1) and csa12 = 1 and csa57 = 1; otherwise 0
   inputs: LGALS1 (activates), SMAD3/SMAD4_complex (activates), EP300/CREBBP_complex (activates), SP1 (activates), ERK1/2_phosphorylated (activates), GLI2 (activates), GLI1 (activates)
- CXCL1_rna: level 1 if sa302 = 1; otherwise 0
   inputs: NFkB_Cytosol_active (activates)
- CXCL1: level 1 if sa174 = 1; otherwise 0
   inputs: CXCL1_rna (activates)
- CCL47: level 1 if sa180 = 1; otherwise 0
   inputs: CCL47_rna (activates)
- CCL8_rna: level 1 if sa10 = 1; otherwise 0
   inputs: TGFB3_extracellular (activates)
- CCL47_rna: level 1 if sa179 = 1 and sa771 = 1; otherwise 0
   inputs: CC47_gene (activates), ETS2_phosphorylated (activates)
- CXCL2: level 1 if sa182 = 1; otherwise 0
   inputs: CXCL2_rna (activates)
- CXCL2_rna: level 1 if sa302 = 1; otherwise 0
   inputs: NFkB_Cytosol_active (activates)
- SPP1: level 1 if sa740 = 1; otherwise 0
   inputs: SPP1_rna (activates)
- SMAD2_phosphorylated: level 1 if (sa573 = 1 or csa13 = 1 or sa93 = 1) and sa248 = 1; otherwise 0
   inputs: SMAD2 (activates), ILK_Cytosol_active (activates), TGFB/TGFBR1-2_complex (activates), ROS_production_phenotype (activates)
- SMAD4: level 1 if sa10 = 1; otherwise 0
   inputs: TGFB3_extracellular (activates)
- SMAD2: level 1 if sa10 = 1; otherwise 0
   inputs: TGFB3_extracellular (activates)
- SMAD3: level 1 if sa10 = 1; otherwise 0
   inputs: TGFB3_extracellular (activates)
- TGFB3_rna: level 1 if sa529 = 1 or csa13 = 1 or sa1042 = 1; otherwise 0
   inputs: ERK1/2_phosphorylated (activates), TGFB/TGFBR1-2_complex (activates), HSF1 (activates)
- TGFBR2_rna: level 1 if sa1360 = 0 and sa1359 = 0 and sa1358 = 0; otherwise 0
   inputs: IL18 (inhibits), IL15 (inhibits), IL12 (inhibits)
- TGFBR2: level 1 if sa256 = 1; otherwise 0
   inputs: TGFBR2_rna (activates)
- SMAD7: level 1 if sa479 = 0; otherwise 0
   inputs: MIR21_antisense_rna (inhibits)
- SMAD3_phosphorylated: level 1 if (csa13 = 1 or sa93 = 1) and sa252 = 1; otherwise 0
   inputs: SMAD3 (activates), TGFB/TGFBR1-2_complex (activates), ROS_production_phenotype (activates)
- TIMP1_rna: level 1 if csa12 = 1 or sa464 = 1 or sa534 = 1; otherwise 0
   inputs: SMAD3/SMAD4_complex (activates), STAT3_phosphorylated (activates), IL1A (activates)
- TIMP1: level 1 if sa271 = 1; otherwise 0
   inputs: TIMP1_rna (activates)
- EGFR: level 1 if sa794 = 1; otherwise 0
   inputs: EGFR_rna (activates)
- PDGFRA: level 1 if sa743 = 1; otherwise 0
   inputs: PDGFRA_rna (activates)
- IkB_phosphorylated: level 1 if csa29 = 1 or csa23 = 1; otherwise 0
   inputs: RELA/p50/NFKBIA_complex (activates), IkB/RELB/p50_complex (activates)
   PMID 15145317
   References: PMID:15145317 The activated IKK complex catalyzes the phosphorylation of IkBs (at sites equivalent to Ser32 and Ser36 of IkBa), polyubiquitination (at sites equivalent to Lys21 and Lys22 of IkBa) and subsequent degradation by the 26S proteasome. The released NF-kB dimers (in this pathway, most commonly the p50– RelA dimer) translocate to the nucleus, bind DNA and activate gene transcription.
- NFkB_Cytosol: level 1 if csa25 = 1 or csa27 = 1; otherwise 0
   inputs: IkBkG/p50_complex (activates), RELA/p50_complex (activates)
- NFkB_Cytosol_active: level 1 if (sa573 = 1 or sa938 = 1) and sa301 = 1; otherwise 0
   inputs: NFkB_Cytosol (activates), ILK_Cytosol_active (activates), Hypoxia_phenotype (activates)
- IRAK1_phosphorylated: level 1 if csa131 = 1 or csa132 = 1; otherwise 0
   inputs: IL1R_complex_Cytosol (csa131) (activates), IL1R_complex_Cytosol (csa132) (activates)
   PMID 12620219
   References: PMID:12620219 MyD88 mediates a close interaction of the two related IRAK molecules, which is essential to allow IRAK-4 to phosphorylate IRAK-1. Phosphorylation of IRAK-1 reduces its affinity for MyD88, while increasing its affinity for TRAF6
- TRAF6: level 1 if sa347 = 1; otherwise 0
   inputs: IRAK1_phosphorylated (activates)
   PMID 14660645, PMID 18264787, PMID 12620219, PMID 12150927
   References: PMID:14660645, PMID:18264787, PMID:12620219 IRAK-1 interacts with the downstream adaptor TRAF6, resulting in formation of a complex that also includes TAK1 and TAB2. IRAK-1 mediates the translocation of TRAF6, TAK1, and TAB2 to the cytosol, where they form a multiprotein complex with other cytosolic proteins, which are needed for stimulation of TAK1 kinase activity. PMID:12150927 IRAK3 (IRAK-M) is a negative regulator of Toll-like receptor signaling in macrophages. It prevented dissociation of IRAK and IRAK-4 from MyD88 and formation of IRAK-TRAF6 complexes.
- LDH_L: level 1 if sa1236 = 1; otherwise 0
   inputs: LDH_L_rna (activates)
- PLAU: level 1 if sa728 = 1; otherwise 0
   inputs: proPLAU_extracellular (activates)
- PIP2_simple_molecule: level 1 if sa435 = 1 and sa767 = 1; otherwise 0
   inputs: PIP3_simple_molecule (activates), PTEN (activates)
- PIP3_simple_molecule: level 1 if sa434 = 1 and sa446 = 1; otherwise 0
   inputs: PIP2_simple_molecule (activates), p110 (activates)
- ARHGEF7: level 1 if csa14 = 1 or sa846 = 1 or csa110 = 1; otherwise 0
   inputs: PDGF/PDGFRA_complex (activates), GAB1_phosphorylated (activates), GAST/CCKBR_complex (activates)
   PMID 16713974, PMID 11907067, PMID 15536084, PMID 10426994 
   References: PMID:16713974 TLR signaling activates and IFNG inhibits PI3K pathway PMID:11907067, PMID:15536084 SYK kinaze directly interacts with PI3K(p85) and activates perforin granule movement and polarization via PI3K /RAC1/PAK1/MEK /ERK pathway PMID:10426994 Phosphorylated DAP10 directly interacts with regulatory subunit (p85) of PI3K and activates downstream pathway.
- p110: level 1 if sa445 = 1; otherwise 0
   inputs: ARHGEF7 (activates)
- Migation_into_the_tumor_phenotype: level 1 if (sa10 = 1 or sa437 = 1 or sa14 = 1 or sa843 = 1 or sa468 = 1 or sa1158 = 1 or sa692 = 1 or sa885 = 1 or sa903 = 1) and sa284 = 0; otherwise 0
   inputs: TGFB3_extracellular (activates), MIF (inhibits), AKT1S1_phosphorylated (activates), PDGF_extracellular (activates), FRS2_phosphorylated (activates), WNT7 (activates), SEPTINE4 (activates), Actomyosin_contractility_phenotype (activates), CFL1 (activates), SATB2 (activates)
- p38_phosphorylated: level 1 if sa390 = 1 or sa10 = 1; otherwise 0
   inputs: TNF (activates), TGFB3_extracellular (activates)
   PMID 11875494, PMID 20435894, PMID 10925299, PMID 23508573, PMID 12811837, PMID 16713974
   References: PMID:11875494 IL10-induced p38 phosphorylation. PMID:20435894 SHIP inhibit MAPKp38 activation and prevent MKNK1 phosphorylation by inhibiting the p38MAPK pathway downstream of IL10. PMID:10925299 IL13 induces p38 MAPK phosphorilation and activation, p38 MAPK participates in arginase activation downstream of IL13. PMID:23508573 HMGB1 induces activation (phosphorylation) of p38 via TLR4. PMID:12811837, PMID:16713974 TLR signaling can induces STAT1 phosphorylation via p38 and potentiate IFNG signaling. PMID:16713974 TLR2 activates (induces phosphorylation of) ERKs, JNKs, and p38 rapid
- STAT3_phosphorylated: level 1 if (sa635 = 1 or sa725 = 1 or sa1274 = 1 or sa694 = 1) and sa693 = 1; otherwise 0
   inputs: STAT3 (activates), ROCK (activates), JAK2_phosphorylated (activates), JAK1_phosphorylated (activates), OSM (activates)
- CAV3: level 1 if sa940 = 1 and sa1095 = 1 and sa938 = 0 and sa10 = 0; otherwise 0
   inputs: CAV3_rna (activates), Hypoxia_phenotype (inhibits), TFAM (activates), TGFB3_extracellular (inhibits)
- AKT1S1_phosphorylated: level 1 if csa48 = 1 or sa573 = 1 or csa82 = 1 or csa91 = 1; otherwise 0
   inputs: PIP3/PDKP1_complex (activates), ILK_Cytosol_active (activates), CDC42_complex (activates), RAC1_2_complex (activates)
- CCDC88A_phosphorylated: level 1 if sa437 = 1; otherwise 0
   inputs: AKT1S1_phosphorylated (activates)
- S100A4_rna: level 1 if csa11 = 1 or csa12 = 1; otherwise 0
   inputs: SMAD2/SMAD4_complex (activates), SMAD3/SMAD4_complex (activates)
- MIR21_antisense_rna: level 1 if sa10 = 1; otherwise 0
   inputs: TGFB3_extracellular (activates)
- TNC_rna: level 1 if csa12 = 1 or sa586 = 1 or sa592 = 1 or sa694 = 1; otherwise 0
   inputs: SMAD3/SMAD4_complex (activates), SP1 (activates), ETS1 (activates), OSM (activates)
- CXCL12_rna: level 1 if (sa10 = 1 or sa751 = 1 or sa94 = 1 or sa1042 = 1) and sa1000 = 0; otherwise 0
   inputs: TGFB3_extracellular (activates), HGF_extracellular (activates), JUND (inhibits), HIF1A (activates), HSF1 (activates)
- BMP4_rna: level 1 if sa10 = 1; otherwise 0
   inputs: TGFB3_extracellular (activates)
- BMP4: level 1 if sa493 = 1; otherwise 0
   inputs: BMP4_rna (activates)
- IL6R_rna: level 1 if sa10 = 1; otherwise 0
   inputs: TGFB3_extracellular (activates)
- gp130_rna: level 1 if sa10 = 1; otherwise 0
   inputs: TGFB3_extracellular (activates)
- CXCL5: level 1 if sa506 = 1; otherwise 0
   inputs: CXCL5_rna (activates)
- PPBP_rna: level 1 if sa10 = 1; otherwise 0
   inputs: TGFB3_extracellular (activates)
- CXCL5_rna: level 1 if sa10 = 1; otherwise 0
   inputs: TGFB3_extracellular (activates)
- gp130: level 1 if sa501 = 1; otherwise 0
   inputs: gp130_rna (activates)
- IL6R: level 1 if sa500 = 1; otherwise 0
   inputs: IL6R_rna (activates)
- SMURF1: level 1 if sa1353 = 1; otherwise 0
   inputs: SMURF1_rna (activates)
- SMURF2: level 1 if sa1352 = 1; otherwise 0
   inputs: SMURF2_rna (activates)
- EP300: level 1 if sa518 = 1; otherwise 0
   inputs: EP300_rna (activates)
- EP300_rna: level 1 if sa519 = 1; otherwise 0
   inputs: EGR1 (activates)
- EGR1: level 1 if sa10 = 1; otherwise 0
   inputs: TGFB3_extracellular (activates)
- ERK1/2_phosphorylated: level 1 if csa17 = 1 or csa41 = 1 or csa43 = 1 or sa534 = 1 or sa10 = 1 or sa837 = 1; otherwise 0
   inputs: MIF/CD74_complex (activates), TNF/TNFR1_complex (activates), TNF/TNFR2_complex (activates), IL1A (activates), TGFB3_extracellular (activates), MEK1/2_phosphorylated (activates)
- Fibroblast_proliferation_phenotype: level 1 if sa10 = 1 and sa13 = 1 or sa102 = 1 or sa529 = 1 or sa586 = 1 or csa16 = 1 or sa802 = 1 or sa887 = 1 or csa96 = 1 or csa111 = 1 or sa938 = 1; otherwise 0
   inputs: TGFB3_extracellular (activates), EGF_extracellular (activates), LPA_simple_molecule (activates), ERK1/2_phosphorylated (activates), SP1 (activates), EGFR_complex (activates), CTGF_extracellular (activates), MIR155_antisense_rna (activates), HGF/MET_complex (activates), PKC/DAG_complex (activates), Hypoxia_phenotype (activates)
- IL1B_rna: level 1 if sa302 = 1; otherwise 0
   inputs: NFkB_Cytosol_active (activates)
- TSLP_rna: level 1 if sa302 = 1; otherwise 0
   inputs: NFkB_Cytosol_active (activates)
- MMP2: level 1 if sa563 = 1; otherwise 0
   inputs: MMP14 (activates)
- MMP14: level 1 if sa565 = 1; otherwise 0
   inputs: MMP14_rna (activates)
- MMP14_rna: level 1 if sa302 = 1 or csa69 = 1; otherwise 0
   inputs: NFkB_Cytosol_active (activates), ITGA11/ITGB1_complex_Cytosol_active (activates)
- ILK_Cytosol: level 1 if sa10 = 1; otherwise 0
   inputs: TGFB3_extracellular (activates)
- ILK_Cytosol_active: level 1 if (csa61 = 1 or sa435 = 1 or csa62 = 1) and sa572 = 1; otherwise 0
   inputs: ILK_Cytosol (activates), ITGA2/ITGB1_complex_Cytosol_active (activates), PIP3_simple_molecule (activates), ITGA1/ITGB1_complex_Cytosol_active (activates)
- TGFBR2_ubiquitinated: level 1 if sa258 = 1 and sa573 = 0; otherwise 0
   inputs: TGFBR2 (activates), ILK_Cytosol_active (inhibits)
- SP1: level 1 if sa186 = 1 and csa12 = 1; otherwise 0
   inputs: SPP1 (activates), SMAD3/SMAD4_complex (activates)
- ITGB5: level 1 if sa590 = 1; otherwise 0
   inputs: ITGB5_rna (activates)
- ITGB5_rna: level 1 if sa586 = 1 or csa12 = 1; otherwise 0
   inputs: SP1 (activates), SMAD3/SMAD4_complex (activates)
- ETS1: level 1 if csa12 = 1; otherwise 0
   inputs: SMAD3/SMAD4_complex (activates)
- PTK2_phosphorylated_phosphorylated: level 1 if sa597 = 1; otherwise 0
   inputs: PTK2_phosphorylated (activates)
- PTK2_phosphorylated: level 1 if csa61 = 1 or csa62 = 1 or csa65 = 1 or csa66 = 1 or csa46 = 1 or sa1389 = 1; otherwise 0
   inputs: ITGA2/ITGB1_complex_Cytosol_active (activates), ITGA1/ITGB1_complex_Cytosol_active (activates), ITGAV/ITGB3_complex_Cytosol_active (activates), ITGAV/ITGB5_complex_Cytosol_active (activates), PLAU/PLAUR/GP130_complex (activates), Ca2+_active_simple_molecule (activates)
- SRC_phosphorylated: level 1 if sa596 = 1 and sa469 = 0; otherwise 0
   inputs: PTK2_phosphorylated_phosphorylated (activates), CAV3 (inhibits)
- ITGB5_ubiquitinated: level 1 if sa587 = 1 and csa46 = 1; otherwise 0
   inputs: ITGB5 (activates), PLAU/PLAUR/GP130_complex (activates)
- ITGB1: level 1 if sa613 = 1; otherwise 0
   inputs: ITGB1_rna (activates)
- ITGB1_rna: level 1 if sa424 = 0; otherwise 0
   inputs: PLAU (inhibits)
- ITGA11: level 1 if sa621 = 1; otherwise 0
   inputs: ITGA11_rna (activates)
- ITGA11_rna: level 1 if sa586 = 1 or csa12 = 1 or csa11 = 1; otherwise 0
   inputs: SP1 (activates), SMAD3/SMAD4_complex (activates), SMAD2/SMAD4_complex (activates)
- MMP13_rna: level 1 if csa69 = 1; otherwise 0
   inputs: ITGA11/ITGB1_complex_Cytosol_active (activates)

This is Aghakhani2022 - Human breast cancer-associated fibroblast model (BioModels MODEL2307090001).

Publication: doi:10.1101/2023.05.11.540378

Created by CaSQ 1.1.4 (part 3 of 4)